Reaction: 20-hydroxyecdysone-26-aldehyde + an oxidized flavin + 2 H2O = a reduced flavin + O2 + 20,26-dihydroxyecdysone
Not balanced or not checked.

The same reaction in each source database:
- MetaCyc: 20,26-dihydroxyecdysone + a reduced [NADPH-hemoprotein reductase] + dioxygen => 20-hydroxyecdysone-26-aldehyde + an oxidized [NADPH-hemoprotein reductase] + 2 H2O

Names: 20-hydroxyecdysone-26-aldehdye synthase

Source identifiers: MetaCyc RXN-14738
MetaNetX MNXR118885
